Reaction: H2O + 2,3-Dimethoxy-5-methyl-1,4-benzoquinone + 2-Hydroxybenzyladenine <-> Adenine + Reduced acceptor + Salicylaldehyde (SABIO-RK)
MetaNetX Reaction: MNXR132827

Zea mays: cytokinin dehydrogenase (EC 1.5.99.12), CKX1 (Q9T0N8). Source: Catalytic reaction of cytokinin dehydrogenase: preference fro quinones as electron acceptors (PMID 14965342).
  - 2-Hydroxybenzyladenine + H2O + 2,3-Dimethoxy-5-methyl-1,4-benzoquinone => Salicylaldehyde + Adenine + Reduced acceptor; rate law Ternary Complex Mechanism; recombinant; pH 6.5, 37 °C; concentration(2,3-Dimethoxy-5-methyl-1,4-benzoquinone) 0.0005 M, concentration(2-Hydroxybenzyladenine) 0.00015 M, concentration(unknown compound) 4.5e-09 to 7.3e-07 M, kcat 0.1 s^-1